superpathway of mycolate biosynthesis (part 2 of 2)

281 reactions in ModelSEED biochemistry, ordered through shared intermediates.

144. 6-O-cis-methoxy-mycolyl-trehalose-6-phosphatase (rxn26561): H2O + 6-O-cis-methoxy-mycolyl-trehalose-6-phosphate => Phosphate + trehalose-cis-methoxy-mono-mycolate. EC 3.1.3.12; dG'0 -3.3 +/- 1.5 kcal/mol (dGPredictor)
145. trehalose-cis-methoxy-mono-mycolate O-mycolyltransferase (rxn26573): trehalose-cis-methoxy-mono-mycolate + Mycobacterial-Arabinogalactans <=> TRHL + arabinogalactan-cis-methoxy-mycolate. EC 2.3.1.-
146. 6-O-trans-methoxy-mycolyl-trehalose-6-phosphatase (rxn26562): H2O + 6-O-trans-methoxy-mycolyl-trehalose-6-phosphate => Phosphate + trehalose-trans-methoxy-mono-mycolate. EC 3.1.3.12; dG'0 -3.3 +/- 1.5 kcal/mol (dGPredictor)
147. trehalose-trans-methoxy-mono-mycolate O-mycolyltransferase (rxn26574): trehalose-trans-methoxy-mono-mycolate + Mycobacterial-Arabinogalactans <=> TRHL + arabinogalactan-trans-methoxy-mycolate. EC 2.3.1.-
148. 6-O-cis-keto-mycolyl-trehalose-6-phosphatase (rxn26563): H2O + 6-O-cis-keto-mycolyl-trehalose-6-phosphate => Phosphate + trehalose-cis-keto-mono-mycolate. EC 3.1.3.12; dG'0 -3.3 +/- 1.5 kcal/mol (dGPredictor)
149. trehalose-cis-keto-mono-mycolate O-mycolyltransferase (rxn26575): trehalose-cis-keto-mono-mycolate + Mycobacterial-Arabinogalactans <=> TRHL + arabinogalactan-cis-keto-mycolate. EC 2.3.1.-
150. 6-O-trans-keto-mycolyl-trehalose-6-phosphatase (rxn26564): H2O + 6-O-trans-keto-mycolyl-trehalose-6-phosphate => Phosphate + trehalose-trans-keto-mono-mycolate. EC 3.1.3.12; dG'0 -3.3 +/- 1.5 kcal/mol (dGPredictor)
151. trehalose-trans-keto-mono-mycolate O-mycolyltransferase (rxn26576): trehalose-trans-keto-mono-mycolate + Mycobacterial-Arabinogalactans <=> TRHL + arabinogalactan-trans-keto-mycolate. EC 2.3.1.-
152. 3-oxo-C85-cis-methoxy-mycolate reductase (rxn26566): 2 H+ + 3-oxo-C85-cis-methoxy-mycolate-pks13 <=> C85-cis-methoxy-mycolate-pks13. EC 1.-.-.-
153. C85-cis-mycolate O-mycolyltransferase (rxn26609): C85-cis-methoxy-mycolate-pks13 + D-mannopyranosyl-1-phosphoheptaprenol <=> 6-O-cis-methoxy-mycolyl-beta-D-mannopyranosyl-1-phosphoheptaprenol + Polyketide-ACP-Proteins
154. 6-O-cis-methoxy-mycolyl-trehalose O-mycolyltransferase (rxn26700): Trehalose 6-phosphate + 6-O-cis-methoxy-mycolyl-beta-D-mannopyranosyl-1-phosphoheptaprenol <=> D-mannopyranosyl-1-phosphoheptaprenol + 6-O-cis-methoxy-mycolyl-trehalose-6-phosphate
155. C87-trans-mycolate O-mycolyltransferase (rxn26610): C86-trans-methoxy-mycolate-pks13 + D-mannopyranosyl-1-phosphoheptaprenol <=> 6-O-trans-methoxy-mycolyl-beta-D-mannopyranosyl-1-phosphoheptaprenol + Polyketide-ACP-Proteins
156. 6-O-trans-methoxy-mycolyl-trehalose O-mycolyltransferase (rxn26701): Trehalose 6-phosphate + 6-O-trans-methoxy-mycolyl-beta-D-mannopyranosyl-1-phosphoheptaprenol <=> D-mannopyranosyl-1-phosphoheptaprenol + 6-O-trans-methoxy-mycolyl-trehalose-6-phosphate
157. C86-cis-keto-mycolate O-mycolyltransferase (rxn26611): C86-cis-keto-mycolate-pks13 + D-mannopyranosyl-1-phosphoheptaprenol <=> 6-O-cis-keto-mycolyl-beta-D-mannopyranosyl-1-phosphoheptaprenol + Polyketide-ACP-Proteins
158. 6-O-cis-keto-mycolyl-trehalose O-mycolyltransferase (rxn26702): Trehalose 6-phosphate + 6-O-cis-keto-mycolyl-beta-D-mannopyranosyl-1-phosphoheptaprenol <=> D-mannopyranosyl-1-phosphoheptaprenol + 6-O-cis-keto-mycolyl-trehalose-6-phosphate
159. C87-trans-keto-mycolate O-mycolyltransferase (rxn26612): C87-trans-keto-mycolate-pks13 + D-mannopyranosyl-1-phosphoheptaprenol <=> 6-O-trans-keto-mycolyl-beta-D-mannopyranosyl-1-phosphoheptaprenol + Polyketide-ACP-Proteins
160. 6-O-trans-keto-mycolyl-trehalose O-mycolyltransferase (rxn26703): Trehalose 6-phosphate + 6-O-trans-keto-mycolyl-beta-D-mannopyranosyl-1-phosphoheptaprenol <=> D-mannopyranosyl-1-phosphoheptaprenol + 6-O-trans-keto-mycolyl-trehalose-6-phosphate
161. C87-trans-mycolate O-mycolyltransferase (rxn41971): C86-trans-methoxy-mycolate-pks13 + D-mannopyranosyl-1-phosphoheptaprenol <=> H+ + RH + 6-O-trans-methoxy-mycolyl-beta-D-mannopyranosyl-1-phosphoheptaprenol
162. cis-methoxy-meroacyl-AMP transferase (rxn40798): H+ + RH + CPD1G-204 + 2-carboxyl-cerotoyl-CoA <=> CoA + CO2 + AMP + 3-oxo-C85-cis-methoxy-mycolate-pks13
163. 3-oxo-C86-trans-methoxy-mycolate-reductase (rxn26567): 2 H+ + 3-oxo-C86-trans-methoxy-mycolate-pks13 <=> C86-trans-methoxy-mycolate-pks13. EC 1.-.-.-
164. 3-oxo-C86-trans-methoxy-mycolate reductase (rxn45403): Acceptor + C86-trans-methoxy-mycolate-pks13 <=> Donor-H2
165. 3-oxo-C86-cis-keto-mycolate-reductase (rxn26568): 2 H+ + 3-oxo-C86-cis-keto-mycolate-pks13 <=> C86-cis-keto-mycolate-pks13. EC 1.-.-.-
166. 3-oxo-C86-cis-keto-mycolate-reductase (rxn41735): Acceptor + C86-cis-keto-mycolate-pks13 <=> Donor-H2
167. 3-oxo-C87-trans-keto-mycolate reductase (rxn26569): 2 H+ + 3-oxo-C87-trans-keto-mycolate-pks13 <=> C87-trans-keto-mycolate-pks13. EC 1.-.-.-
168. 3-oxo-C87-trans-keto-mycolate reductase (rxn44959): Acceptor + C87-trans-keto-mycolate-pks13 <=> Donor-H2
169. 3-oxobehenoyl-[acyl-carrier protein] reductase (rxn26570): NADPH + H+ + 3-oxo-behenoyl-ACPs <=> NADP + R-3-hydroxybehenoyl-ACPs. EC 1.1.1.100
170. 3-hydroxybehenoyl-[acyl-carrier protein] dehydratase (rxn26634): R-3-hydroxybehenoyl-ACPs <=> H2O + a trans-docos-2-enoyl-[acp]
171. trans-docos-2-enoyl-[acyl-carrier protein] reductase (rxn26618): a trans-docos-2-enoyl-[acp] <=> a cis-docos-3-enoyl-[acp]
172. cis-delta5-3-oxo-C24:1-[acyl-carrier protein] synthase (rxn26599): Malonyl-acyl-carrierprotein- + a cis-docos-3-enoyl-[acp] <=> CO2 + Holo-ACP-Synthases + a cis-delta5-3-oxo-C24:1-[acp]. EC 2.3.1.41
173. cis-delta5-3-oxo-C24:1-[acyl-carrier protein] reductase (rxn26696): NADPH + H+ + a cis-delta5-3-oxo-C24:1-[acp] <=> NADP + a cis-delta5-3-hydroxyC24:1-[acp]. EC 1.1.1.100
174. cis-delta5-3-hydroxyC24:1-[acyl-carrier protein] dehydratase (rxn26603): a cis-delta5-3-hydroxyC24:1-[acp] <=> H2O + a trans-delta2-cis-delta5-C24:2-[acp]
175. trans-delta2-cis-delta5-C24:2-[acyl-carrier protein] reductase (NADH, B-specific) (rxn26577): NADH + H+ + a trans-delta2-cis-delta5-C24:2-[acp] <=> NAD + a cis-delta5-C24:1-[acp]. EC 1.3.1.10
176. cis-delta7-3-oxo-C26:1-[acyl-carrier protein] synthase (rxn26619): Malonyl-acyl-carrierprotein- + a cis-delta5-C24:1-[acp] <=> CO2 + Holo-ACP-Synthases + a cis-delta7-3-oxo-C26:1-[acp]. EC 2.3.1.41
177. cis-delta7-3-oxo-C26:1-[acyl-carrier protein] reductase (rxn26635): NADPH + H+ + a cis-delta7-3-oxo-C26:1-[acp] <=> NADP + a cis-delta7-3-hydroxyC26:1-[acp]. EC 1.1.1.100
178. cis-delta7-3-hydroxyC26:1-[acyl-carrier protein] dehydratase (rxn26653): a cis-delta7-3-hydroxyC26:1-[acp] <=> H2O + a trans-delta2-cis-delta7-C26:2-[acp]. EC 4.2.1.M1
179. trans-delta2-cis-delta7-C26:2-[acyl-carrier protein] reductase (NADH, B-specific) (rxn26640): NADH + H+ + a trans-delta2-cis-delta7-C26:2-[acp] <=> NAD + a cis-delta7-C26:1-[acp]. EC 1.3.1.10
180. cis-delta9-3-oxo-C28:1-[acyl-carrier protein] synthase (rxn26591): Malonyl-acyl-carrierprotein- + a cis-delta7-C26:1-[acp] <=> CO2 + Holo-ACP-Synthases + a cis-delta9-3-oxo-C28:1-[acp]. EC 2.3.1.41
181. cis-delta9-3-oxo-C28:1-[acyl-carrier protein] reductase (rxn26594): NADPH + H+ + a cis-delta9-3-oxo-C28:1-[acp] <=> NADP + a cis-delta9-3-hydroxyC28:1-[acp]. EC 1.1.1.100
182. cis-delta9-3-hydroxyC28:1-[acyl-carrier protein] dehydratase (rxn26602): a cis-delta9-3-hydroxyC28:1-[acp] <=> H2O + a trans-delta2-cis-delta9-C28:2-[acp]
183. trans-delta2-cis-delta9-C28:2-[acyl-carrier protein] reductase (NADH, B-specific) (rxn26606): NADH + H+ + a trans-delta2-cis-delta9-C28:2-[acp] <=> NAD + a cis-delta9-C28:1-[acp]. EC 1.3.1.10
184. cis-delta11-3-oxo-C30:1-[acyl-carrier protein] synthase (rxn47559): Malonyl-acyl-carrierprotein- + a cis-delta9-C28:1-[acp] <=> CO2 + ACP + a cis-delta11-3-oxo-C30:1-[acp]
185. cis,cis-delta9,21-3-oxo-C40:2-[acyl-carrier protein] synthase (rxn26578): Malonyl-acyl-carrierprotein- + a cis,cis-delta7,19-C38:2-[acp] <=> CO2 + Holo-ACP-Synthases + a cis,cis-delta9,21-3-oxo-C40:2-[acp]. EC 2.3.1.179
186. cis,cis-delta9,21-3-oxo-C40:2-[acyl-carrier protein] reductase (rxn26596): NADPH + H+ + a cis,cis-delta9,21-3-oxo-C40:2-[acp] <=> NADP + a cis,cis-delta9,21-3-hydroxyC40:2-[acp]. EC 1.1.1.100
187. cis,cis-delta9,21-3-hydroxyC40:2-[acyl-carrier protein] dehydratase (rxn26621): a cis,cis-delta9,21-3-hydroxyC40:2-[acp] <=> H2O + a trans-delta2-cis,cis-9,21-C40:3-[acp]
188. trans-delta2-cis,cis-9,21-C40:3-[acyl-carrier protein] reductase (NADPH, B-specific) (rxn26672): NADH + H+ + a trans-delta2-cis,cis-9,21-C40:3-[acp] <=> NAD + a cis,cis-delta9,21-C40:2-[acp]. EC 1.3.1.10
189. cis,cis-delta11,23-3-oxo-C42:2-[acyl-carrier protein] synthase (rxn26681): Malonyl-acyl-carrierprotein- + a cis,cis-delta9,21-C40:2-[acp] <=> CO2 + Holo-ACP-Synthases + a cis,cis-delta11,23-3-oxo-C42:2-[acp]. EC 2.3.1.179
190. cis,cis-delta11,23-3-oxo-C42:2-[acyl-carrier protein] reductase (rxn26687): NADPH + H+ + a cis,cis-delta11,23-3-oxo-C42:2-[acp] <=> NADP + a cis,cis-delta11,23-3-hydroxyC42:2-[acp]. EC 1.1.1.100
191. trans-delta2-cis,cis-5,17-C36:3-[acyl-carrier protein] reductase (NADPH, B-specific) (rxn26584): NADH + H+ + a trans-delta2-cis,cis-5,17-C36:3-[acp] <=> NAD + a cis,cis-delta5,17-C36:2-[acp]. EC 1.3.1.10
192. cis,cis-delta7,19-3-oxo-C38:2-[acyl-carrier protein] synthase (rxn26717): Malonyl-acyl-carrierprotein- + a cis,cis-delta5,17-C36:2-[acp] <=> CO2 + Holo-ACP-Synthases + a cis,cis-delta7,19-3-oxo-C38:2-[acp]. EC 2.3.1.179
193. cis,cis-delta7,19-3-oxo-C38:2-[acyl-carrier protein] reductase (rxn26601): NADPH + H+ + a cis,cis-delta7,19-3-oxo-C38:2-[acp] <=> NADP + a cis,cis-delta7,19-3-hydroxyC38:2-[acp]. EC 1.1.1.100
194. cis,cis-delta7,19-3-hydroxyC38:2-[acyl-carrier protein] dehydratase (rxn26620): a cis,cis-delta7,19-3-hydroxyC38:2-[acp] <=> H2O + a trans-delta2-cis-cis-delta7-19-C38:3-[acp]
195. trans-delta2-cis-cis-delta7-19-C38:3-[acyl-carrier protein] reductase (NADPH, B-specific) (rxn26629): NADH + H+ + a trans-delta2-cis-cis-delta7-19-C38:3-[acp] <=> NAD + a cis,cis-delta7,19-C38:2-[acp]. EC 1.3.1.10
196. cis,cis-delta9,21-3-oxo-C40:2-[acyl-carrier protein] synthase (rxn45402): Malonyl-acyl-carrierprotein- + a cis,cis-delta7,19-C38:2-[acp] <=> CO2 + ACP + a cis,cis-delta9,21-3-oxo-C40:2-[acp]
197. cis,cis-delta5,17-3-oxo-C36:2-[acyl-carrier protein] synthase (rxn26587): Malonyl-acyl-carrierprotein- + a cis,cis-delta3,15-C34:2-[acp] <=> CO2 + Holo-ACP-Synthases + a cis,cis-delta5,17-3-oxo-C36:2-[acp]. EC 2.3.1.179
198. cis,cis-delta5,17-3-oxo-C36:2-[acyl-carrier protein] reductase (rxn26647): NADPH + H+ + a cis,cis-delta5,17-3-oxo-C36:2-[acp] <=> NADP + a cis,cis-delta5,17-3-hydroxyC36:2[acp]. EC 1.1.1.100
199. cis,cis-delta5,17-3-hydroxyC36:2-[acyl-carrier protein] dehydratase (rxn26661): a cis,cis-delta5,17-3-hydroxyC36:2[acp] <=> H2O + a trans-delta2-cis,cis-5,17-C36:3-[acp]
200. trans-methoxy-meroacyl-AMP transferase (rxn26614): CPD1G-252 + 2-carboxyl-cerotoyl-CoA <=> CoA + AMP + 2-carboxyl-cerotoyl-pks13 + trans-methoxy-meroacyl-pks13. EC 2.1.1.-
201. cis-keto-meroacyl-AMP transferase (rxn26615): H+ + 2-carboxyl-cerotoyl-CoA + CPD1G-360 <=> CoA + AMP + 2-carboxyl-cerotoyl-pks13 + cis-keto-meroacyl-pks13. EC 2.1.1.-
202. trans-keto-meroacyl-AMP transferase (rxn26616): 2-carboxyl-cerotoyl-CoA + CPD1G-408 <=> CoA + AMP + 2-carboxyl-cerotoyl-pks13 + trans-keto-meroacyl-pks13. EC 2.1.1.-
203. 3-hydroxyarchidoyl-[acp] dehydrase (rxn26623): R-3-hydroxyarachidoyl-ACPs <=> H2O + a trans-eicos-2-enoyl-[acp]. EC 2.3.1.-
204. trans-eicos-2-enoyl-[acyl-carrier protein] reductase (NADPH, B-specific) (rxn26644): NADH + H+ + a trans-eicos-2-enoyl-[acp] <=> NAD + Arachidoyl-ACPs. EC 2.3.1.-
205. 3-oxo-behenoyl-[acp] synthase (rxn26658): H+ + Malonyl-CoA + Arachidoyl-ACPs <=> CoA + CO2 + 3-oxo-behenoyl-ACPs. EC 2.3.1.-
206. cis-delta19-37-hydroxy-38-methyl-C57:1-[acp] reductase (rxn26624): a cis-delta19-37-hydroxy-38-methyl-C57:1-[acp] <=> a trans-delta18-37-hydroxy-38-methyl-C58:1-[acp]. EC 2.1.1.-
207. trans-delta18-37-hydroxy-38-methyl-C58:1-[acp] reductase (rxn26626): a trans-delta18-37-hydroxy-38-methyl-C58:1-[acp] <=> a trans-methoxy-C60-meroacyl-[acp]. EC 2.1.1.79
208. trans-methoxy-C60-meroacyl-[acp] synthetase (rxn26650): ATP + a trans-methoxy-C60-meroacyl-[acp] <=> ADP + Phosphate + ACP + CPD1G-252. EC 2.3.1.86
209. trans-methoxy-meroacyl-AMP transferase (rxn44654): H+ + RH + CPD1G-252 + 2-carboxyl-cerotoyl-CoA <=> CoA + CO2 + AMP + 3-oxo-C86-trans-methoxy-mycolate-pks13
210. 3-oxo-arachidoyl-[acp] reductase (rxn26630): NADPH + H+ + 3-oxo-arachidoyl-ACPs <=> NADP + R-3-hydroxyarachidoyl-ACPs. EC 2.3.1.-
211. cis,cis-delta21,39-C58:2-[acp] reductase (rxn26633): a cis,cis-delta21,39-C58:2-[acp] <=> a cis-delta21-39-hydroxy-40-methyl-C59:1-[acp]. EC 2.1.1.-
212. cis-delta21-39-hydroxy-40-methyl-C59:1-[acp] reductase (rxn26636): a cis-delta21-39-hydroxy-40-methyl-C59:1-[acp] <=> a cis-keto-C60-meroacyl-[acp]. EC 2.1.1.-
213. cis-keto-C60-meroacyl-[acp] synthetase (rxn26651): ATP + a cis-keto-C60-meroacyl-[acp] <=> ADP + Phosphate + ACP + CPD1G-360. EC 2.3.1.86
214. cis-keto-meroacyl-AMP transferase (rxn46526): H+ + RH + 2-carboxyl-cerotoyl-CoA + CPD1G-360 <=> CoA + CO2 + AMP + 3-oxo-C86-cis-keto-mycolate-pks13
215. cis-delta21-39-hydroxy-40-methyl-C59:1-[acp] synthase (rxn26637): a cis-delta21-39-hydroxy-40-methyl-C59:1-[acp] <=> a trans-delta20-39-hydroxy-40-methyl-C60:1-[acp]. EC 2.1.1.-
216. trans-delta20-39-hydroxy-40-methyl-C60:1-[acp] reductase (rxn26638): a trans-delta20-39-hydroxy-40-methyl-C60:1-[acp] <=> 2 H+ + a trans-keto-C61-meroacyl-[acp]. EC 2.1.1.-
217. trans-keto-C61-meroacyl-[acp] synthetase (rxn26652): ATP + a trans-keto-C61-meroacyl-[acp] <=> ADP + Phosphate + ACP + CPD1G-408. EC 2.3.1.86
218. trans-keto-meroacyl-AMP transferase (rxn44322): H+ + RH + 2-carboxyl-cerotoyl-CoA + CPD1G-408 <=> CoA + CO2 + AMP + 3-oxo-C87-trans-keto-mycolate-pks13
219. 3-oxo-arachidoyl-[acp] synthase (rxn26639): Malonyl-CoA + Stearoyl-[acyl-carrier protein] <=> CoA + CO2 + 3-oxo-arachidoyl-ACPs. EC 2.3.1.-
220. cerotoyl-CoA carboxylase (rxn26656): H+ + 2-carboxyl-cerotoyl-CoA => CO2 + cerotoyl-CoA. EC 6.4.1.3
221. trehalose-cis-methoxy-mono-mycolate transport (rxn26663): H2O [inside] + ATP [inside] + trehalose-cis-methoxy-mono-mycolate [inside] => ADP [inside] + Phosphate [inside] + H+ [inside] + trehalose-cis-methoxy-mono-mycolate [outside]. EC 3.6.3.-; dG'0 -6.3 +/- 0.1 kcal/mol (eQuilibrator)
222. trehalose-trans-methoxy-mono-mycolate transport (rxn26665): H2O [inside] + ATP [inside] + trehalose-trans-methoxy-mono-mycolate [inside] => ADP [inside] + Phosphate [inside] + H+ [inside] + trehalose-trans-methoxy-mono-mycolate [outside]. EC 3.6.3.-; dG'0 -6.3 +/- 0.1 kcal/mol (eQuilibrator)
223. trehalose-cis-keto-mono-mycolate transport (rxn26666): H2O [inside] + ATP [inside] + trehalose-cis-keto-mono-mycolate [inside] => ADP [inside] + Phosphate [inside] + H+ [inside] + trehalose-cis-keto-mono-mycolate [outside]. EC 3.6.3.-; dG'0 -6.3 +/- 0.1 kcal/mol (eQuilibrator)
224. trehalose-trans-keto-mono-mycolate transport (rxn26667): H2O [inside] + ATP [inside] + trehalose-trans-keto-mono-mycolate [inside] => ADP [inside] + Phosphate [inside] + H+ [inside] + trehalose-trans-keto-mono-mycolate [outside]. EC 3.6.3.-; dG'0 -6.3 +/- 0.1 kcal/mol (eQuilibrator)
225. trans-docos-2-enoyl-[acyl-carrier protein] reductase (NADPH, B-specific) (rxn26669): NADH + H+ + a trans-docos-2-enoyl-[acp] <=> NAD + Behenoyl-ACPs. EC 2.3.1.-
226. 3-oxo-lignoceroyl-[acyl-carrier protein] synthase (rxn26670): H+ + Malonyl-CoA + Behenoyl-ACPs <=> CoA + CO2 + 3-oxo-lignoceroyl-ACPs. EC 2.3.1.-
227. 3-oxo-lignoceroyl-[acyl-carrier protein] reductase (rxn26671): NADPH + H+ + 3-oxo-lignoceroyl-ACPs <=> NADP + R-3-hydroxylignoceroyl-ACPs. EC 2.3.1.-
228. 3-hydroxylignoceroyl-[acyl-carrier protein] dehydratase (rxn26673): R-3-hydroxylignoceroyl-ACPs <=> H2O + a trans-tetracos-2-enoyl-[acp]. EC 2.3.1.-
229. trans-tetracos-2-enoyl-[acyl-carrier protein] reductase (NADPH, B-specific) (rxn26674): NADH + H+ + a trans-tetracos-2-enoyl-[acp] <=> NAD + Lignoceroyl-ACPs. EC 2.3.1.-
230. cis,cis-delta21,39-3-oxo-C58:2-[acyl-carrier protein] synthase (rxn26682): Malonyl-acyl-carrierprotein- + a cis,cis-delta19-37-C56:2-[acp] <=> CO2 + Holo-ACP-Synthases + a cis,cis-delta21,39-3-oxo-C58:2-[acp]. EC 2.3.1.179
231. cis,cis-delta21,39-3-oxo-C58:2-[acyl-carrier protein] reductase (rxn26686): NADPH + H+ + a cis,cis-delta21,39-3-oxo-C58:2-[acp] <=> NADP + a cis,cis-delta21,39-3-hydroxyC58:2-[acp]. EC 1.1.1.100
232. 3-cis-delta21,39-3-hydroxyC58:2-[acyl-carrier protein] dehydratase (rxn26689): a cis,cis-delta21,39-3-hydroxyC58:2-[acp] <=> H2O + a trans-delta2-cis,cis-delta21,39-C58:3-[acp]
233. trans-delta2-cis,cis-delta21,39-C58:3-[acyl-carrier protein] reductase (NADPH, B-specific) (rxn26692): NADH + H+ + a trans-delta2-cis,cis-delta21,39-C58:3-[acp] <=> NAD + a cis,cis-delta21,39-C58:2-[acp]. EC 1.3.1.10
234. cis,cis-delta21,39-C58:2-[acp] methyltransferase-hydroxylase (rxn42661): H2O + S-Adenosyl-L-methionine + a cis,cis-delta21,39-C58:2-[acp] <=> S-Adenosyl-homocysteine + H+ + a cis-delta21-39-hydroxy-40-methyl-C59:1-[acp]
235. unnamed reaction (rxn40661): Acceptor + a cis-delta21-39-hydroxy-40-methyl-C59:1-[acp] <=> Donor-H2 + a cis-delta21-39-oxo-40-methyl-C59:1-[acp]
236. cis-delta21-39-hydroxy-40-methyl-C59:1-[acp] reductase (rxn46662): S-Adenosyl-L-methionine + a cis-delta21-39-oxo-40-methyl-C59:1-[acp] <=> S-Adenosyl-homocysteine + H+ + a cis-keto-C60-meroacyl-[acp]
237. cis-keto-C60-meroacyl-[acp] synthetase (rxn44603): H2O + ATP + a cis-keto-C60-meroacyl-[acp] <=> PPi + ACP + CPD1G-360
238. trans-delta2-cis-delta15-C34:2-[acyl-carrier protein] reductase (rxn26691): a trans-delta2-cis-delta15-C34:2-[acp] <=> a cis,cis-delta3,15-C34:2-[acp]
239. cis,cis-delta5,17-3-oxo-C36:2-[acyl-carrier protein] synthase (rxn43878): Malonyl-acyl-carrierprotein- + a cis,cis-delta3,15-C34:2-[acp] <=> CO2 + ACP + a cis,cis-delta5,17-3-oxo-C36:2-[acp]
240. cis,cis-delta19,37-3-oxo-C56:2-[acyl-carrier protein] synthase (rxn40750): Malonyl-acyl-carrierprotein- + a cis,cis-delta17,35-C54:2-[acp] <=> CO2 + ACP + a cis,cis-delta19,37-3-oxo-C56:2-[acp]. EC 2.3.1.cv
241. cis,cis-delta5,23-3-oxo-C42:2-[acyl-carrier protein] synthase (rxn40758): Malonyl-acyl-carrierprotein- + a cis,cis-delta3,21-C40:2-[acp] <=> CO2 + ACP + a cis,cis-delta5,23-3-oxo-C42:2-[acp]
242. cis,cis-delta15,33-3-oxo-C52:2-[acyl-carrier protein] synthase (rxn40874): Malonyl-acyl-carrierprotein- + a cis,cis-delta13,31-C50:2-[acp] <=> CO2 + ACP + a cis,cis-delta15,33-3-oxo-C52:2-[acp]
243. unnamed reaction (rxn41485): Malonyl-acyl-carrierprotein- + a cis-docos-3-enoyl-[acp] <=> CO2 + ACP + a cis-delta5-3-oxo-C24:1-[acp]. EC 2.3.1.cu
244. cis-delta9-3-oxo-C28:1-[acyl-carrier protein] synthase (rxn41675): Malonyl-acyl-carrierprotein- + a cis-delta7-C26:1-[acp] <=> CO2 + ACP + a cis-delta9-3-oxo-C28:1-[acp]
245. cis,cis-delta21,39-3-oxo-C58:2-[acyl-carrier protein] synthase (rxn42101): Malonyl-acyl-carrierprotein- + a cis,cis-delta19-37-C56:2-[acp] <=> CO2 + ACP + a cis,cis-delta21,39-3-oxo-C58:2-[acp]
246. C52-alpha-meroacyl-[acp] synthetase (rxn42380): H2O + ATP + a C52-alpha-meroacyl-[acp] <=> PPi + ACP + CPD1G-124
247. cis-delta13-3-oxo-C32:1-[acyl-carrier protein] synthase (rxn42615): Malonyl-acyl-carrierprotein- + a cis-delta11-C30:1-[acp] <=> CO2 + ACP + a cis-delta13-3-oxo-C32:1-[acp]
248. cis,cis-delta11,23-3-oxo-C42:2-[acyl-carrier protein] synthase (rxn42971): Malonyl-acyl-carrierprotein- + a cis,cis-delta9,21-C40:2-[acp] <=> CO2 + ACP + a cis,cis-delta11,23-3-oxo-C42:2-[acp]
249. cis-methoxy-C59-meroacyl-[acp] synthetase (rxn43379): H2O + ATP + a cis-methoxy-C59-meroacyl-[acp] <=> PPi + ACP + CPD1G-204
250. trans-methoxy-C60-meroacyl-[acp] synthetase (rxn43424): H2O + ATP + a trans-methoxy-C60-meroacyl-[acp] <=> PPi + ACP + CPD1G-252
251. trans-delta20-39-hydroxy-40-methyl-C60:1-[acp] reductase (rxn43716): a trans-delta20-39-oxo-40-methyl-C60:1-[acp] <=> a trans-keto-C61-meroacyl-[acp]
252. trans-keto-C61-meroacyl-[acp] synthetase (rxn46900): H2O + ATP + a trans-keto-C61-meroacyl-[acp] <=> PPi + ACP + CPD1G-408
253. cis,cis-delta11,29-3-oxo-C48:2-[acyl-carrier protein] synthase (rxn43746): Malonyl-acyl-carrierprotein- + a cis,cis-delta9,27-C46:2-[acp] <=> CO2 + ACP + a cis,cis-delta11,29-3-oxo-C48:2-[acp]
254. unnamed reaction (rxn43903): Acceptor + a trans-delta20-39-hydroxy-40-methyl-C60:1-[acp] <=> Donor-H2 + a trans-delta20-39-oxo-40-methyl-C60:1-[acp]
255. cis-delta19-37-hydroxy-38-methyl-C57:1-[acp] methylase/isomerase (rxn43973): S-Adenosyl-L-methionine + a cis-delta19-37-hydroxy-38-methyl-C57:1-[acp] <=> S-Adenosyl-homocysteine + H+ + a trans-delta18-37-hydroxy-38-methyl-C58:1-[acp]
256. unnamed reaction (rxn44389): S-Adenosyl-L-methionine + a trans-delta18-37-hydroxy-38-methyl-C58:1-[acp] <=> S-Adenosyl-homocysteine + H+ + a trans-delta18-37-methoxy-20,38-dimethyl-C58:1-[acp]
257. trans-delta18-37-hydroxy-38-methyl-C58:1-[acp] reductase (rxn47931): S-Adenosyl-L-methionine + a trans-delta18-37-methoxy-20,38-dimethyl-C58:1-[acp] <=> S-Adenosyl-homocysteine + H+ + a trans-methoxy-C60-meroacyl-[acp]
258. cis,cis-delta13,31-3-oxo-C50:2-[acyl-carrier protein] synthase (rxn44011): Malonyl-acyl-carrierprotein- + a cis,cis-delta11,29-C48:2-[acp] <=> CO2 + ACP + a cis,cis-delta13,31-3-oxo-C50:2-[acp]
259. cis,cis-delta19,31-C50:2-[acp] reductase (rxn44079): 2 S-Adenosyl-L-methionine + a cis,cis-delta19,31-C50:2-[acp] <=> 2 S-Adenosyl-homocysteine + 2 H+ + a C52-alpha-meroacyl-[acp]
260. cis-cyclopropane-delta19-37-hydroxy-38-methyl-C57:1-[acp] synthase (rxn44087): S-Adenosyl-L-methionine + a cis-delta19-37-methoxy-38-methyl-C57:1-[acp] <=> S-Adenosyl-homocysteine + H+ + a cis-methoxy-C59-meroacyl-[acp]
261. cis-delta17-3-oxo-C36:1-[acyl-carrier protein] synthase (rxn44191): Malonyl-acyl-carrierprotein- + a cis-delta15-C34:1-[acp] <=> CO2 + ACP + a cis-delta17-3-oxo-C36:1-[acp]
262. cis-delta21-3-oxo-C40:1-[acyl-carrier protein] synthase (rxn44548): Malonyl-acyl-carrierprotein- + a cis-delta19-C38:1-[acp] <=> CO2 + ACP + a cis-delta21-3-oxo-C40:1-[acp]
263. unnamed reaction (rxn44782): S-Adenosyl-L-methionine + a cis-delta19-37-hydroxy-38-methyl-C57:1-[acp] <=> S-Adenosyl-homocysteine + H+ + a cis-delta19-37-methoxy-38-methyl-C57:1-[acp]
264. C78-alpha-mycolate-O-mycolyltransferase (rxn44923): C78-alpha-mycolate-pks13 + D-mannopyranosyl-1-phosphoheptaprenol <=> H+ + RH + 6-O-mycolyl-beta-D-mannopyranosyl-1-phosphoheptaprenol
265. cis,cis-delta19,31-3-oxo-C50:2-[acyl-carrier protein] synthase (rxn44941): Malonyl-acyl-carrierprotein- + a cis,cis-delta17,29-C48:2-[acp] <=> CO2 + ACP + a cis,cis-delta19,31-3-oxo-C50:2-[acp]
266. C87-trans-keto-mycolate O-mycolyltransferase (rxn45122): C87-trans-keto-mycolate-pks13 + D-mannopyranosyl-1-phosphoheptaprenol <=> H+ + RH + 6-O-trans-keto-mycolyl-beta-D-mannopyranosyl-1-phosphoheptaprenol
267. cis,cis-delta13,25-3-oxo-C44:2-[acyl-carrier protein] synthase (rxn45347): Malonyl-acyl-carrierprotein- + a cis,cis-delta11,23-C42:2-[acp] <=> CO2 + ACP + a cis,cis-delta13,25-3-oxo-C44:2-[acp]
268. cis-delta21-39-hydroxy-40-methyl-C59:1-[acp] synthase (rxn45540): S-Adenosyl-L-methionine + a cis-delta21-39-hydroxy-40-methyl-C59:1-[acp] <=> S-Adenosyl-homocysteine + H+ + a trans-delta20-39-hydroxy-40-methyl-C60:1-[acp]
269. cis,cis-delta7,19-3-oxo-C38:2-[acyl-carrier protein] synthase (rxn45597): Malonyl-acyl-carrierprotein- + a cis,cis-delta5,17-C36:2-[acp] <=> CO2 + ACP + a cis,cis-delta7,19-3-oxo-C38:2-[acp]
270. cis,cis-delta9,27-3-oxo-C46:2-[acyl-carrier protein] synthase (rxn45828): Malonyl-acyl-carrierprotein- + a cis,cis-delta7,25-C44:2-[acp] <=> CO2 + ACP + a cis,cis-delta9,27-3-oxo-C46:2-[acp]
271. 3-oxo-C78-alpha-mycolate reductase (rxn46046): Acceptor + C78-alpha-mycolate-pks13 <=> Donor-H2
272. cis-delta7-3-oxo-C26:1-[acyl-carrier protein] synthase (rxn46076): Malonyl-acyl-carrierprotein- + a cis-delta5-C24:1-[acp] <=> CO2 + ACP + a cis-delta7-3-oxo-C26:1-[acp]
273. cis,cis-delta7,25-3-oxo-C44:2-[acyl-carrier protein] synthase (rxn46224): Malonyl-acyl-carrierprotein- + a cis,cis-delta5,23-C42:2-[acp] <=> CO2 + ACP + a cis,cis-delta7,25-3-oxo-C44:2-[acp]
274. cis,cis-delta19-37-C56:2-[acp] methyltransferase-hydroxylase (rxn46811): H2O + S-Adenosyl-L-methionine + a cis,cis-delta19-37-C56:2-[acp] <=> S-Adenosyl-homocysteine + H+ + a cis-delta19-37-hydroxy-38-methyl-C57:1-[acp]
275. C85-cis-mycolate O-mycolyltransferase (rxn47147): C85-cis-methoxy-mycolate-pks13 + D-mannopyranosyl-1-phosphoheptaprenol <=> H+ + RH + 6-O-cis-methoxy-mycolyl-beta-D-mannopyranosyl-1-phosphoheptaprenol
276. 3-oxo-C85-cis-methoxy-mycolate reductase (rxn47242): Acceptor + C85-cis-methoxy-mycolate-pks13 <=> Donor-H2
277. cis,cis-delta17,29-3-oxo-C48:2-[acyl-carrier protein] synthase (rxn47514): Malonyl-acyl-carrierprotein- + a cis,cis-delta15,27-C46:2-[acp] <=> CO2 + ACP + a cis,cis-delta17,29-3-oxo-C48:2-[acp]
278. cis-delta15-3-oxo-C34:1-[acyl-carrier protein] synthase (rxn47877): Malonyl-acyl-carrierprotein- + a cis-delta13-C32:1-[acp] <=> CO2 + ACP + a cis-delta15-3-oxo-C34:1-[acp]
279. cis,cis-delta15,27-3-oxo-C46:2-[acyl-carrier protein] synthase (rxn48020): Malonyl-acyl-carrierprotein- + a cis,cis-delta13,25-C44:2-[acp] <=> CO2 + ACP + a cis,cis-delta15,27-3-oxo-C46:2-[acp]
280. cis,cis-delta17,35-3-oxo-C54:2-[acyl-carrier protein] synthase (rxn48232): Malonyl-acyl-carrierprotein- + a cis,cis-delta15,33-C52:2-[acp] <=> CO2 + ACP + a cis,cis-delta17,35-3-oxo-C54:2-[acp]
281. C86-cis-keto-mycolate O-mycolyltransferase (rxn48382): C86-cis-keto-mycolate-pks13 + D-mannopyranosyl-1-phosphoheptaprenol <=> H+ + RH + 6-O-cis-keto-mycolyl-beta-D-mannopyranosyl-1-phosphoheptaprenol

Classes: Fatty Acid Biosynthesis; Fatty Acid and Lipid Biosynthesis

Contains: fatty acid biosynthesis initiation I; mycolate biosynthesis; palmitate biosynthesis II (bacteria and plants); stearate biosynthesis II (bacteria and plants)